Regulator: NR0B1 (nuclear receptor subfamily 0 group B member 1)
Species: Homo sapiens
Database: CollecTRI2
Regulator class: DNA-binding transcription factor
Content: signed links from curated resources and from text mining of abstracts (ExTRI2); counts in brackets are statements of an increase or a decrease

Activated targets (27):
- SREBF1 (sterol regulatory element binding transcription factor 1): ExTRI2; PMID 20080977, 11371634
- PTGDS (prostaglandin D2 synthase): ExTRI2; PMID 18633137
- ABCB1 (ATP binding cassette subfamily B member 1): ExTRI2; PMID 16472102
- MYC (MYC proto-oncogene, bHLH transcription factor): ExTRI2; PMID 29497051
- PROX1 (prospero homeobox 1): ExTRI2 (2 up, 0 down); PMID 20360386
- ADIPOQ (adiponectin, C1Q and collagen domain containing): ExTRI2; PMID 26610729
- NOS1 (nitric oxide synthase 1): ExTRI2, TRRUST, GEREDB (6 up, 0 down); PMID 19726747, 26422672, 12456803
- MSTN (myostatin): ExTRI2; PMID 36139428
- TNF (tumor necrosis factor): ExTRI2; PMID 22168420
- NR1I2 (nuclear receptor subfamily 1 group I member 2): ExTRI2; PMID 24104199
- CYP4F3 (cytochrome P450 family 4 subfamily F member 3): ExTRI2; PMID 34035124
- GNRH1 (gonadotropin releasing hormone 1): ExTRI2 (2 up, 0 down); PMID 20573681
- PBX1 (PBX homeobox 1): ExTRI2, TRRUST (3 up, 0 down); PMID 18984668
- POMC (proopiomelanocortin): ExTRI2 (2 up, 0 down); PMID 11796523, 11196480
- IL17A (interleukin 17A): ExTRI2; PMID 22168420
- DHH (desert hedgehog signaling molecule): ExTRI2; PMID 15829514
- CYP3A4 (cytochrome P450 family 3 subfamily A member 4): ExTRI2 (3 up, 1 down); PMID 16472102, 17028159, 34035124, 11723248
- FGF19 (fibroblast growth factor 19): ExTRI2; PMID 26052146
- NCOR2 (nuclear receptor corepressor 2): ExTRI2; PMID 30711747
- ALDH3A1 (aldehyde dehydrogenase 3 family member A1): ExTRI2; PMID 22843091
- CETP (cholesteryl ester transfer protein): ExTRI2; PMID 8530390
- APOA1 (apolipoprotein A1): ExTRI2 (2 up, 0 down); PMID 7615825, 19294445
- AMH (anti-Mullerian hormone): ExTRI2, TRRUST, NTNU Curated (6 up, 5 down); PMID 11990799, 15829514, 12151099, 11259267, 12213901, 12732652, 15625693, 14656472 and 3 more
- IL22 (interleukin 22): ExTRI2; PMID 22168420
- MMP13 (matrix metallopeptidase 13): ExTRI2; PMID 17328062
- CBS (cystathionine beta-synthase): ExTRI2; PMID 38058844
- JUN (Jun proto-oncogene, AP-1 transcription factor subunit): ExTRI2; PMID 38058844

Repressed targets (59):
- ALDH1A1 (aldehyde dehydrogenase 1 family member A1): ExTRI2; PMID 34941945
- AR (androgen receptor): ExTRI2 (0 up, 5 down); PMID 11875111, 11585838, 25187843, 18827407, 15464421, 21240988
- CAMP (cathelicidin antimicrobial peptide): TRRUST; PMID 12213901
- CCND1 (cyclin D1): ExTRI2, NTNU Curated (1 up, 3 down); PMID 20421209, 6553100, 29497051
- CGA (glycoprotein hormones, alpha polypeptide): ExTRI2; PMID 20352046
- CTNNB1 (catenin beta 1): ExTRI2; PMID 25171651
- CXCL10 (C-X-C motif chemokine ligand 10): ExTRI2; PMID 22675025
- CYP11A1 (cytochrome P450 family 11 subfamily A member 1): ExTRI2, GEREDB, NTNU Curated (2 up, 6 down); PMID 9751505, 19188450, 11427738, 21195129, 33891289, 10965053
- CYP17A1 (cytochrome P450 family 17 subfamily A member 1): ExTRI2, TRRUST, GEREDB (0 up, 8 down); PMID 11592817, 11857908, 15155786, 11145739, 12566726, 32084696, 35295001, 33891289
- CYP19A1 (cytochrome P450 family 19 subfamily A member 1): ExTRI2, TRRUST, GEREDB, NTNU Curated (2 up, 19 down); PMID 12213901, 22427816, 17342735, 14580722, 11427738, 23846226, 19237537, 25603045 and 3 more
- CYP2B6 (cytochrome P450 family 2 subfamily B member 6): ExTRI2 (1 up, 1 down); PMID 34035124
- CYP51A1 (cytochrome P450 family 51 subfamily A member 1): ExTRI2; PMID 18676367
- EREG (epiregulin): ExTRI2; PMID 21378322
- ESR1 (estrogen receptor 1): ExTRI2 (0 up, 2 down); PMID 15464421, 21240988, 19147702
- ESRRB (estrogen related receptor beta): ExTRI2 (0 up, 3 down); PMID 23508100, 27601327
- ESRRG (estrogen related receptor gamma): ExTRI2, TRRUST, GEREDB (0 up, 4 down); PMID 16314306
- F3 (coagulation factor III, tissue factor): ExTRI2; PMID 28638138
- FDFT1 (farnesyl-diphosphate farnesyltransferase 1): ExTRI2; PMID 18676367
- G6PC1 (glucose-6-phosphatase catalytic subunit 1): ExTRI2, GEREDB (0 up, 2 down); PMID 19651776, 18563384
- GATA4 (GATA binding protein 4): ExTRI2; PMID 11259267
- GATA6 (GATA binding protein 6): ExTRI2 (1 up, 4 down); PMID 27601327, 37261981, 25284313, 33909924
- GLI1 (GLI family zinc finger 1): ExTRI2 (0 up, 2 down); PMID 37504255
- GLI2 (GLI family zinc finger 2): ExTRI2; PMID 37504255
- GSK3B (glycogen synthase kinase 3 beta): ExTRI2 (1 up, 2 down); PMID 29497051, 37991109
- HNF4A (hepatocyte nuclear factor 4 alpha): ExTRI2 (0 up, 2 down); PMID 19651776
- HSD3B1 (hydroxy-delta-5-steroid dehydrogenase, 3 beta- and steroid delta-isomerase 1): ExTRI2, GEREDB (0 up, 2 down); PMID 9751505, 24531914
- IL2 (interleukin 2): ExTRI2 (0 up, 2 down); PMID 7565732
- INSL3 (insulin like 3): ExTRI2; PMID 11861512
- KCNJ6 (potassium inwardly rectifying channel subfamily J member 6): ExTRI2; PMID 34941945
- KISS1 (KiSS-1 metastasis suppressor): ExTRI2; PMID 37248237
- LHB (luteinizing hormone subunit beta): ExTRI2, GEREDB (0 up, 4 down); PMID 10318795, 18202527, 20573681
- MC2R (melanocortin 2 receptor): ExTRI2, GEREDB (0 up, 5 down); PMID 15879363, 11248736, 11796523
- MMP9 (matrix metallopeptidase 9): ExTRI2; PMID 28638138
- NANOG (Nanog homeobox): ExTRI2, GEREDB (0 up, 2 down); PMID 19528230
- NFE2L2 (NFE2 like bZIP transcription factor 2): ExTRI2 (1 up, 1 down); PMID 38058844, 36233086
- NR1H3 (nuclear receptor subfamily 1 group H member 3): ExTRI2 (0 up, 4 down); PMID 20080977
- NR1H4 (nuclear receptor subfamily 1 group H member 4): ExTRI2, TRRUST, DoRothEA_A (0 up, 7 down); PMID 21856289
- NR1I3 (nuclear receptor subfamily 1 group I member 3): ExTRI2 (1 up, 2 down); PMID 22896671, 24104199
- NR3C1 (nuclear receptor subfamily 3 group C member 1): ExTRI2, GEREDB (0 up, 2 down); PMID 18417736, 22577170
- NR4A1 (nuclear receptor subfamily 4 group A member 1): ExTRI2, GEREDB (0 up, 3 down); PMID 15155786
- NR5A1 (nuclear receptor subfamily 5 group A member 1): ExTRI2, TRRUST, GEREDB, DoRothEA_A (4 up, 14 down); PMID 11990799, 11796523, 10446902, 11384875, 21733829, 10026215, 10098511, 11592817 and 11 more
- NR5A2 (nuclear receptor subfamily 5 group A member 2): ExTRI2 (0 up, 2 down); PMID 19015525, 15464421, 32433991
- PCK1 (phosphoenolpyruvate carboxykinase 1): ExTRI2; PMID 23074219, 19651776
- PGR (progesterone receptor): ExTRI2; PMID 12771131, 21240988, 15464421
- POU5F1 (POU class 5 homeobox 1): ExTRI2, NTNU Curated (6 up, 3 down); PMID 20943815, 19528230, 23508100
- PPARG (peroxisome proliferator activated receptor gamma): ExTRI2 (0 up, 2 down); PMID 18381063, 19846173
- PPARGC1A (PPARG coactivator 1 alpha): GEREDB; PMID 16314306
- REXO1 (RNA exonuclease 1 homolog): ExTRI2; PMID 19528230
- RLF (RLF zinc finger): ExTRI2, NTNU Curated (0 up, 2 down); PMID 11861512
- RSPO2 (R-spondin 2): ExTRI2; PMID 34941945
- SF1 (splicing factor 1): ExTRI2 (2 up, 7 down); PMID 11738790, 30879272, 10446902, 11857908, 28893949, 15464421, 35592512
- SOX9 (SRY-box transcription factor 9): ExTRI2 (4 up, 5 down); PMID 27610946, 22294746, 15944188, 30879272
- STAR (steroidogenic acute regulatory protein): ExTRI2, TRRUST, NTNU Curated (3 up, 45 down); PMID 22427816, 11427738, 10403575, 11384875, 15181096, 19822634, 18787026, 27035099 and 21 more
- STRA8 (stimulated by retinoic acid 8): ExTRI2; PMID 18633137
- TES (testin LIM domain protein): ExTRI2 (0 up, 2 down); PMID 22294746
- WT1 (WT1 transcription factor): ExTRI2; PMID 30879272
- ZFP42 (ZFP42 zinc finger protein): GEREDB; PMID 19528230
- ZNF461 (zinc finger protein 461): NTNU Curated; PMID 12697699
- ZSCAN4 (zinc finger and SCAN domain containing 4): ExTRI2 (0 up, 2 down); PMID 25772165

Targets with no sign in the literature, given a negative sign by the database's default rules (17):
- ACADL (acyl-CoA dehydrogenase long chain): ExTRI2; PMID 9003458
- AKR1B10 (aldo-keto reductase family 1 member B10): ExTRI2; PMID 11145742, 16439455
- CDC6 (cell division cycle 6): ExTRI2; PMID 18591936
- CDK2 (cyclin dependent kinase 2): ExTRI2; PMID 18591936
- CITED2 (Cbp/p300 interacting transactivator with ED-rich tail 2): ExTRI2; PMID 18984668
- CYP7A1 (cytochrome P450 family 7 subfamily A member 1): ExTRI2; PMID 14733360
- DLG3 (discs large MAGUK scaffold protein 3): ExTRI2; PMID 10204842
- HNF1A (HNF1 homeobox A): ExTRI2; PMID 11085951
- HSD3B2 (hydroxy-delta-5-steroid dehydrogenase, 3 beta- and steroid delta-isomerase 2): ExTRI2; PMID 15632317
- INS (insulin): ExTRI2; PMID 7639703
- MALAT1 (metastasis associated lung adenocarcinoma transcript 1): ExTRI2; PMID 38127070
- MCM10 (minichromosome maintenance 10 replication initiation factor): ExTRI2; PMID 18591936
- MMP1 (matrix metallopeptidase 1): ExTRI2; PMID 17328062
- NR1D1 (nuclear receptor subfamily 1 group D member 1): ExTRI2; PMID 15155786
- PPARA (peroxisome proliferator activated receptor alpha): ExTRI2; PMID 37171724
- SHBG (sex hormone binding globulin): ExTRI2; PMID 28947831
- SKP2 (S-phase kinase associated protein 2): ExTRI2; PMID 18591936
